Magnolia flower (JP18)
KEGG drug D06746

Properties:
  Source: Magnolia biondii, Magnolia salicifolia, Magnolia kobus, Magnolia sprengeri, Magnolia denudata
  Component: Fargesin, Demethoxyaschantin, Aschantin, Pinoresinol dimethylether, Magnolin, alpha-Pinene, Sabinene, Limonene, 1,8-Cineol, Terpineol, Eudesmol, Salicifoline, Coclaurine, alpha-Asaron, beta-Asarone, 2,4,5-Trimethoxy-1-allylbenzene, (R,S)-Coclaurine, Eugenol methyl ether, Geranial, Reticuline, Magnosalin, Biondinin A, Biondinin B, Biondinin C, Biondinin D, Biondinin E, Liroresinal-B dimethylether, Muurolene

Efficacy:
  Analgesic, Sedative

Classification:
  Therapeutic category of drugs in Japan > 5  Crude drugs and Chinese medicine formulations > 51  Crude drugs > 510  Crude drugs > 5100  Crude drugs
  Risk category of Japanese OTC drugs > Second-class OTC drugs > Crude drugs > Magnolia flower
  Risk category of Japanese OTC drugs > Third-class OTC drugs > Crude drugs > Magnolia flower
  Traditional Chinese Medicine in Japan > Crude drugs > Diaphoretic drugs > Diaphoretic drugs pungent in flavor and warm in property
  Crude drugs > Other flowering plants > Magnoliaceae (magnolia family)
  Drugs listed in the Japanese Pharmacopoeia > Crude drugs

Comment:
  Magnoliaceae (magnolia family) Magnolia flower bud
  Major component: Coclaurine
  Therapeutic category: 5100
  Product: D06746<JP>

Cross-references:
  PubChem: 47208397
